# KSR1 (kinase suppressor of ras 1)

Organism: Homo sapiens
Source: iPTMnet

Substrates (phosphorylation sites) (1):
- RAF1 (Raf-1 proto-oncogene, serine/threonine kinase): T269 (neXtProt); T269 (SIGNOR); PMID 19766101, 11134016
